Organism: Homo sapiens

Complexes listed under this subunit:
- [this subunit] x2 [PDB; PDB:8gs4]
- MDGA1, [this subunit] [PDB; PDB:5xeq]

Subunit: NLGN2